Organism: Saccharomyces cerevisiae S288C
EC: 2.5.1.75
Location: Mitochondrion. Cytoplasm. Nucleus
General function: Involved in ATP binding
Specific function: Catalyzes the transfer of a dimethylallyl group onto the adenine at position 37 of both cytosolic and mitochondrial tRNAs, leading to the formation of N6-(dimethylallyl)adenosine (i(6)A)

Metabolites:
Dimethylallylpyrophosphate; Pyrophosphate

Gene Ontology:
Function: binding; nucleoside binding; purine nucleoside binding; adenyl nucleotide binding; adenyl ribonucleotide binding; ATP binding
Process: tRNA processing; metabolic process; macromolecule metabolic process; cellular macromolecule metabolic process; RNA metabolic process; ncRNA metabolic process; tRNA metabolic process

References:
PMID 3031457, PMID 8896271, PMID 9169874, PMID 1946403, PMID 1850093, PMID 8139535, PMID 14562106, PMID 18852462

Protein: tRNA dimethylallyltransferase, mitochondrial (MOD5, YOR274W, UniProt P07884); also called Isopentenyl-diphosphate: tRNA isopentenyltransferase, IPP transferase, IPPT, tRNA isopentenyltransferase, IPTase